ZMYND8 (Homo sapiens): relations recorded in Comparative Toxicogenomics Database
Gene-to-gene relations here were derived automatically, often by joining two papers through a shared chemical. They need not mean that one gene acts on the other.

ZMYND8 controls expression of DRD2 [PMID 26655721]; MAPT [PMID 26655721]; REST [PMID 26655721]; SCN2A [PMID 26655721]; SNAP25 [PMID 26655721]; TUBB3 [PMID 26655721].
ZMYND8 has its expression controlled by FGF2 [PMID 37664457]; INS [PMID 28628672]; TP53 [PMID 15016801].
ZMYND8 has its state changed by ALDH1A1 [PMID 26655721, 27793605]; ALDH1A2 [PMID 10862743, 12547725, 16166285, 16368932, 16818722, 16982809 and 4 more]; ALDH1A3 [PMID 16207763, 16836633, 17473173, 17526768, 18831967, 21138835 and 1 more]; AQP7 [PMID 11972053, 32406909]; AQP9 [PMID 11972053, 19341753, 32406909]; AS3MT [PMID 28537708, 32406909]; CTSL [PMID 23968587, 32406909]; CYP26A1 [PMID 18059332, 26655721]; CYP26B1 [PMID 26655721, 29379198]; GSTO1 [PMID 16930657, 32406909]; HCAR2 [PMID 16386710, 26655721]; HCAR3 [PMID 16386710, 26655721]; HMOX1 [PMID 21660147, 26655721]; OGA; PNP [PMID 12928150, 19248796, 32406909]; PPARG [PMID 26655721]; PTGDS [PMID 16386710, 26655721]; PTGS1 [PMID 16386710, 26655721]; RDH10 [PMID 16982809, 26655721]; SDR16C5 [PMID 26655721, 27793605]; SLCO1B1 [PMID 16479312, 32406909].
ZMYND8 is affected by (-)-demecolcine [PMID 23649840]; (-)-epigallocatechin 3-gallate [PMID 22079256]; 2,3,7,8-tetrachlorodibenzodioxine [PMID 21570461, 22574217]; 3-isobutyl-1-methyl-7H-xanthine [PMID 28628672]; 4,4'-sulfonyldiphenol [PMID 28628672]; 5-fluorouracil; Arsenic Trioxide [PMID 20458559]; CGP 52608 [PMID 28238834]; Delta(9)-tetrahydrocannabinol [PMID 29691375, 32272438]; FR900359 [PMID 37730182]; Lactic Acid [PMID 30851411]; Nicotine [PMID 16949557]; Vincristine [PMID 23649840]; acrolein [PMID 32699268, 32845096]; aflatoxin B1 [PMID 27153756]; all-trans-retinoic acid [PMID 26655721, 33167477]; alpha-pinene [PMID 32699268]; arsenite(3-) [PMID 32406909]; benzo[a]pyrene [PMID 27901495]; benzo[a]pyrene diol epoxide I [PMID 19150397, 20018196]; bisphenol A [PMID 28628672]; bortezomib [PMID 20977926]; cadmium atom [PMID 35301059]; caffeine [PMID 35688186]; carbamazepine [PMID 25979313].
ZMYND8 is affected by cisplatin [PMID 19561079, 27392435]; coumarin [PMID 35688186]; cyclosporin A [PMID 25562108]; dexamethasone [PMID 28628672]; dicrotophos [PMID 28302478]; doxorubicin [PMID 29803840]; enzyme inhibitor [PMID 23301498]; folic acid [PMID 21867686]; formaldehyde [PMID 20655997, 23416264]; gallic acid [PMID 34408198]; indometacin [PMID 28628672]; ivermectin [PMID 32959892]; lithium chloride [PMID 15711924]; methylmercury chloride [PMID 28001369]; ozone [PMID 32699268, 32845096]; panobinostat [PMID 26733615]; paracetamol [PMID 21420995, 33387578]; piroxicam [PMID 21858171]; potassium chromate [PMID 22079256]; ribonucleotide; trichostatin A [PMID 24935251]; valproic acid [PMID 15901671, 23179753, 25979313, 28001369]; versicolorin A [PMID 32106047]; volatile organic compound [PMID 32699268]; vorinostat [PMID 22083351].
ZMYND8 is in a complex with DRD2; G3BP1; MAPT; RORA; SCN2A; SNAP25; TUBB3.